Whole-transcriptome analysis of differentially expressed genes in the ray florets and disc florets of Chrysanthemum morifolium
Whole-transcriptome analysis of differentially expressed genes in the ray florets and disc florets of Chrysanthemum morifolium. Hua Liu, et al. BMC Genomics. 2016;17:398. PMC4881213, F6

The anthocyanin biosynthetic pathway and the regulatory genes identified in chrysanthemum transcriptome CHS: chalcone synthase, CHI: chalcone isomerase, F3H: flavanone 3-hydroxylase, F3’H: flavonoid 3’-hydroxylase, DFR: dihydroflavonol 4-reductase, LDOX: leucoanthocyanidin dioxygenase, GT: glucosyltransferase, AT: acyltransferase, OT: 3-O-glucoside-6''-O-malonyltransferase
